Candidate Homo sapiens genes, from OCR of the figure and alias matching: MMP9, MT-CO2, ARG1, CD4, CCL22, CD80, CTNNB1, CCL28, CD86, CCR4, CCR10, TAM
Candidate Mus musculus genes, from OCR of the figure and alias matching: Mmp9, Tme, mt-Co2, Arg1, Cd4, Ccl22, Cd80, Ctnnb1, Ccl28, tm, Cd86, Ccr4, Ccr10

Caption: Mechanisms of immune suppression in the tumor microenvironment (TME). Malignant cells evade host’s antitumor response by the chemoattraction of immunosuppressive cells into the TME and the creation of a milieu which inhibits effector T cells (Teff). Regulatory T cells (Treg) release transforming growth factor β (TGF-β), interleukin-10 (IL-10), interleukin-35 (IL-35) and prostanglandin E2 (PGE2), which inhibit Teff proliferation and cytokine release. In addition, Treg secrete granzyme B and adenosine [] and lead to apoptosis of effector CD4+ and CD8+ T cells []. Cytotoxic CD8+ T cells are also inhibited by the tumor-associated macrophages (TAM) as they produce arginase 1 (ARG1) [], IL-10, programmed death-ligand 1 (PD-L1) and TGF-β []. Dendritic cells (DC) are crucial for T cell priming and their inhibition by TAM, myeloid-derived suppressor cells (MDSC), melanoma cells and unfavorable conditions in the TME contribute to immunosuppression and resistance to immune checkpoint inhibition. MDSC produce inducible nitric oxide synthase (iNOS), TGF- β, ARG1 and IL-10, which inhibit effector T cells. On the other hand, MDSC inhibitory effect on DC is mediated by cyclooxygenase 2 (COX2) and vascular endothelial growth factor (VEGF) [,]. MDSC are also crucial for neoangiogenesis and tumor invasiveness, because they secrete VEGF, matrix metalloproteinase 9 (MMP9) and basic fibroblast growth factors (bFBF) []. Under the influence of Treg, DC express co-inhibitory membrane protein B7H7 and CD80 and CD86 are downregulated []. This impairs T cell activation. Chemoattraction of Treg is achieved by the expression of CCL22 and CCL28 on melanoma cell, ligands for CCR4 and CCR10 expressed on Treg []. The activation of an intrinsic Wnt/β-catenin pathway in melanoma cell has been linked to deprived T cell infiltration of TME [].
Paper: Molecular Mechanisms of Resistance to Immune Checkpoint Inhibitors in Melanoma Treatment: An Update. Sonja Vukadin, et al. Biomedicines. 2021 Jul;9(7):835. PMC8301472, F2
Pathway figure: Molecular Mechanisms of Resistance to Immune Checkpoint Inhibitors in Melanoma Treatment: An Update
